Organism: Homo sapiens

Regulation collected from pathway and interaction resources:
- RAC1 (Ras-related C3 botulinum toxin substrate 1) activates [this gene product] [ACSN, Adhesome, BioGRID, CA1, CancerCellMap, Cui2007, DOMINO, HINT, HPRD, InnateDB, IntAct, KEGG, KEGG-MEDICUS, LMPID, Lit-BM-17, NCI-PID, NetPath, REACH, SIGNOR, SPIKE, SignaLink3, Wang; PMID 10023776, 11121431, 11152757, 11728826, 12480336, 15157156, 15229651, 16212495, 8805275, 8910277, 9744077, 10224076, 10592173, 11030651, 11950930, 12123608, 12650940, 12879077, 15075243, 15673687, 15688026, 16002993, 16368433, 16492808, 16678097, 17245428, 18325335, 18854161, 19270716, 19327867, 19596003, 19732720, 19893577, 20936779, 21167153, 21454543, 21474670, 22117219, 24792722, 25843002, 7493928, 8107774, 9032259, 9148763, 9535855, 9989831, 15212766, 16551621, 25819133, 14579272, 11130076, 15187088, 15289329, 15548653, 15700267, 16630611, 17389360, 19277120, 19693014, 19961560, 20810653, 21029865, 22581261, 24056087, 24172987, 24625804, 25150978, 26175416, 29615491, 10706722, 10802735, 11134022, 7744004, 38833990, 9601050, 10793146, 11689432, 16049136, 19359598, 19628037, 9764820, 20711231, 21070974, 17145710, 23331499]
- [this gene product] ([this gene product]) activates (majority of sources) or inhibits [this gene product] [BioGRID, DIP, HINT, HPRD, HPRD-phos, InnateDB, IntAct, Kinexus, Lit-BM-17, NetPath, PhosphoSite, SIGNOR, dbPTM, iPTMnet, phosphoELM; PMID 10975528, 17389360, 22153498, 10559936, 10980699, 10995762, 11804587, 16278681, 18586681, 24432870, 26030457, 26191365, 26713112, 27167326, 27346791, 27994749, 7618083, 10805734, 11278486, 19664994, 20068231, 9032240, 11382770, 16204230, 11134074, 14500679, 20936779, 11157752, 12522133, 14579272, 20159552, 9755165, 10551809, 15333633, 15713627, 15893667, 16990256, 17254971, 19574218, 19876919, 20417602, 20547754, 21177766, 22981863, 24664099, 25174975, 25466889, 25956913, 26160174, 27003261, 28692051, 28842430, 31660987]
- CDC42 (Cell division control protein 42 homolog) activates [this gene product] [ACSN, BioGRID, CA1, Cui2007, DOMINO, HINT, HPRD, InnateDB, IntAct, KEGG, KEGG-MEDICUS, LMPID, Lit-BM-17, NCI-PID, REACH, SIGNOR, SPIKE, TCRcuration, Wang; PMID 10461188, 10559936, 10613909, 10934474, 11248548, 11340065, 11413130, 11950587, 15003621, 15020669, 15713627, 18719708, 10802735, 21048135, 810774, 19596003, 10360579, 10684602, 11157984, 12606577, 12650940, 12879077, 15548653, 18057010, 21029865, 21167153, 23175184, 24276241, 25150978, 31478661, 7744004, 9535855, 8107774, 9705280, 10224076, 20936779, 7493928, 9601050, 16678097, 23455922, 15788770, 19628037, 19812368, 21070974, 17145710, 23109003, 23331499, 8973630]
- ARHGEF7 (Rho guanine nucleotide exchange factor 7) activates or inhibits [this gene product] [Adhesome, DOMINO, HINT, HPRD, InnateDB, IntAct, Lit-BM-17, NetPath, SPIKE, Wang; PMID 10592173, 11096073, 11157752, 16101281, 16407834, 16492808, 16628223, 17392278, 20936779, 9659915, 9726964, 29997244, 33961781, 35271311, 10330411, 32814053, 23455922]
- NCK1 (SH2/SH3 adapter protein NCK1) activates [this gene product] [CA1, Cui2007, DOMINO, ELM, HINT, HPRD, InnateDB, LMPID, NetPath, SIGNOR, SPIKE, TCRcuration, Wang; PMID 11096073, 8824201, 9024622, 9755165, 10805734, 15784622, 8798379, 11278553, 16490784, 33961781, 10330411, 11278241, 10026169, 11157752, 23109003]
- CDK5 (Cyclin-dependent kinase 5) inhibits [this gene product] [Cui2007, HPRD, HPRD-phos, Kinexus, PhosphoPoint, PhosphoSite, REACH, SIGNOR, SPIKE, Sparser, Wang, iPTMnet, phosphoELM; PMID 11604394, 19413330, 19664994, 19664995, 20058876, 12176333, 15542607, 17114649, 12950086, 19036346, 19298660, 21825040, 23537649, 12176334]
- NCK2 (Cytoplasmic protein NCK2) activates [this gene product] [Adhesome, HINT, HPRD, HuRI, IntAct, NetPath, SPIKE, Wang; PMID 10026169, 10592173, 11557983, 26186194, 33961781, 35271311, 25416956, 31515488, 32296183, 16713569]
- PDPK1 (3-phosphoinositide-dependent protein kinase 1) activates [this gene product] [Adhesome, HPRD, InnateDB, PhosphoPoint, PhosphoSite, REACH, RLIMS-P, SIGNOR, SPIKE, Sparser, Wang, dbPTM, iPTMnet, phosphoELM; PMID 10995762, 11134074, 21209852, 21726627, 22153498, 23885116, 25335797, 26009991, 26238471, 10551809]
- MAPK1 (Mitogen-activated protein kinase 1) activates (majority of sources) or inhibits [this gene product] [Adhesome, BEL-Large-Corpus, HPRD, PhosphoNetworks, PhosphoPoint, PhosphoSite, REACH, RLIMS-P, SIGNOR, Sparser, Wang, iPTMnet, phosphoELM; PMID 11604394, 15542607, 16964243, 15212693, 19413330, 19604315, 19664994, 19664995, 20058876]
- ARHGEF6 (Rho guanine nucleotide exchange factor 6) activates [this gene product] [Adhesome, Cui2007, HINT, HPRD, IntAct, Lit-BM-17, NetPath, SPIKE, Wang; PMID 10592173, 15688026, 21900206, 9659915, 33961781, 35271311, 23455922, 11157752]
- JAK2 (Tyrosine-protein kinase JAK2) acts on [this gene product] [Kinexus, PhosphoSite, REACH, RLIMS-P, Sparser, iPTMnet; PMID 17726028, 21566085, 21719533, 25125660, 25466889, 25472536, 26944939, 27542844]
- AKT1 (RAC-alpha serine/threonine-protein kinase) activates [this gene product] [Adhesome, Cui2007, HINT, HPRD, InnateDB, Kinexus, Lit-BM-17, PhosphoPoint, Wang, iPTMnet; PMID 11435472, 12138087, 14585966, 14749719, 24886428, 9032240, 23397142]
- CDK1 (Cyclin-dependent kinase 1) acts on [this gene product] [HPRD, NetworKIN, PhosphoSite, REACH, phosphoELM; PMID 11604394, 12176333, 17114649, 17570479, 19165420, 19298660]
- RHOU (Rho-related GTP-binding protein RhoU) activates [this gene product] [Adhesome, HINT, HPRD, SPIKE; PMID 14521508, 15350535, 15556869, 18086875, 26598620, 11459829]
- LIMK1 (LIM domain kinase 1) activates [this gene product] [Adhesome, HPRD, IntAct; PMID 10559936, 10592173, 10652353, 11340065, 11413130]
- CDK11B (Cyclin-dependent kinase 11B) acts on [this gene product] [HINT, HPRD, IntAct, Lit-BM-17, PhosphoPoint, PhosphoSite, RLIMS-P, SPIKE, phosphoELM; PMID 12624090, 16413544, 19520772, 17145710]
- CTTN (Src substrate cortactin) activates [this gene product] [Adhesome, InnateDB, SPIKE; PMID 12453877, 16854367, 18344974]
- NF2 (Merlin) inhibits [this gene product] [Adhesome, HINT, HPRD, InnateDB, Wang; PMID 11719502, 14580336, 21481793]
- PPP2CA (Serine/threonine-protein phosphatase 2A catalytic subunit alpha isoform) inhibits [this gene product] [Adhesome, DEPOD, SIGNOR, Wang; PMID 9873003, 10322434, 18586681]
- RAC2 (Ras-related C3 botulinum toxin substrate 2) activates [this gene product] [InnateDB, KEGG-MEDICUS, SIGNOR, SPIKE, SignaLink3, Wang; PMID 10224076, 9705280, 23331499]
- CDK11A (Cyclin-dependent kinase 11A) activates [this gene product] [HPRD, Lit-BM-17, SIGNOR; PMID 12624090, 19520772]
- CDK2 (Cyclin-dependent kinase 2) inhibits [this gene product] [HPRD, NetworKIN, PhosphoSite, SPIKE, phosphoELM; PMID 17570479, 12176333]
- CHP1 (Calcineurin B homologous protein 1) activates [this gene product] [SPIKE; PMID 10562284, 9778532]
- CSNK2A1 (Casein kinase II subunit alpha) acts on [this gene product] [HPRD, PhosphoPoint, PhosphoSite, iPTMnet; PMID 10938077, 23885116]
- OXSR1 (Serine/threonine-protein kinase OSR1) inhibits [this gene product] [HPRD, PhosphoSite, REACH, RLIMS-P, SIGNOR, Sparser, iPTMnet; PMID 14707132, 18676754]
- PAK1IP1 (p21-activated protein kinase-interacting protein 1) inhibits (majority of sources) or activates [this gene product] [HPRD, Lit-BM-17, SPIKE, SignaLink3; PMID 11371639, 23331499]
- PDK1 ([Pyruvate dehydrogenase (acetyl-transferring)] kinase isozyme 1, mitochondrial) activates [this gene product] [HPRD, Kinexus, PhosphoSite, SPIKE, phosphoELM; PMID 10995762, 11134074]
- PPM1F (Protein phosphatase 1F) inhibits [this gene product] [Adhesome, DEPOD, HPRD, SIGNOR, SPIKE, Wang; PMID 11864573, 20016286]
- PPP2CB (Serine/threonine-protein phosphatase 2A catalytic subunit beta isoform) inhibits [this gene product] [DEPOD, SIGNOR; PMID 10322434, 18586681]
- PRKG1 (cGMP-dependent protein kinase 1) acts on [this gene product] [HPRD, InnateDB, Kinexus, PhosphoSite, iPTMnet; PMID 16490784, 10805734]
- VIM (Vimentin) activates [this gene product] [Adhesome, SIGNOR; PMID 11895474, 15766329]
- ABL1 (Tyrosine-protein kinase ABL1) activates [this gene product] [Adhesome, Wang; PMID 11121037]
- BCAR3 (Breast cancer anti-estrogen resistance protein 3) activates [this gene product] [Adhesome, Wang; PMID 14583477]
- BMX (Cytoplasmic tyrosine-protein kinase BMX) acts on [this gene product] [HPRD, PhosphoSite; PMID 11382770]
- BRSK2 (Serine/threonine-protein kinase BRSK2) acts on [this gene product] [RLIMS-P, Sparser, iPTMnet; PMID 22669945]
- CCND3+CDK11A complex activates [this gene product] [SIGNOR; PMID 19520772]
- CCND3+CDK11B complex activates [this gene product] [SIGNOR; PMID 19520772]
- CDK19 (Cyclin-dependent kinase 19) acts on [this gene product] [HPRD, PhosphoSite, SIGNOR, iPTMnet, phosphoELM; PMID 19520772]
- CDK5R1 (Cyclin-dependent kinase 5 activator 1) inhibits [this gene product] [HPRD, Wang; PMID 11604394]
- CIB1 (Calcium and integrin-binding protein 1) activates [this gene product] [SPIKE; PMID 16061695]
- CSNK2A2 (Casein kinase II subunit alpha') acts on [this gene product] [HPRD, PhosphoPoint; PMID 10938077]
- EPHA3 (Ephrin type-A receptor 3) activates [this gene product] [REACH, SIGNOR, Sparser; PMID 26944939]
- ERBB2 (Receptor tyrosine-protein kinase erbB-2) activates [this gene product] [HPRD, SPIKE; PMID 9774445]
- FMR1 (Fragile X messenger ribonucleoprotein 1) activates [this gene product] [SPIKE; PMID 17592139]
- GRB2 (Growth factor receptor-bound protein 2) activates [this gene product] [Adhesome, HPRD, NetPath, SPIKE, Wang; PMID 12522133]
- MAP2K1 (Dual specificity mitogen-activated protein kinase kinase 1) acts on [this gene product] [HPRD, InnateDB, PhosphoPoint; PMID 9351825]
- MAP3K11 (Mitogen-activated protein kinase kinase kinase 11) activates [this gene product] [PhosphoSite, REACH, SIGNOR, Sparser; PMID 30664689]
- MAPK3 (Mitogen-activated protein kinase 3) inhibits [this gene product] [SIGNOR, iPTMnet; PMID 14993270]
- MYLK (Myosin light chain kinase, smooth muscle) inhibits [this gene product] [HPRD, InnateDB, PhosphoPoint, Wang; PMID 10092231]
- OSR1 (Protein odd-skipped-related 1) acts on [this gene product] [Kinexus; PMID 14707132]
- PPM1A (Protein phosphatase 1A) inhibits [this gene product] [DEPOD, SIGNOR; PMID 18586681]
- PPM1E (Protein phosphatase 1E) inhibits [this gene product] [DEPOD, SIGNOR, SPIKE; PMID 11864573]
- PPM1M (Protein phosphatase 1M) inhibits [this gene product] [Adhesome, Wang; PMID 11864573]
- PPP2CA+PPP2R5A+PTPA complex inhibits [this gene product] [SPIKE; PMID 9873003]
- PRKCD (Protein kinase C delta type) acts on [this gene product] [HPRD, PhosphoPoint; PMID 16033904]
- PTK2 (Focal adhesion kinase 1) activates [this gene product] [Adhesome, InnateDB, Wang; PMID 11278553]
- RAC3 (Ras-related C3 botulinum toxin substrate 3) activates [this gene product] [KEGG-MEDICUS, SPIKE, Wang; PMID 17625931]
- RHOA (Transforming protein RhoA) activates [this gene product] [Adhesome, KEGG; PMID 18541910]
- RHOQ (Rho-related GTP-binding protein RhoQ) activates [this gene product] [SPIKE; PMID 9799731]
- RILPL2 (RILP-like protein 2) activates [this gene product] [SPIKE; PMID 19812310]
- STK11 (Serine/threonine-protein kinase STK11) inhibits [this gene product] [PhosphoSite, RLIMS-P, SIGNOR, iPTMnet; PMID 20400510]
- Signalling regulators without a cited paper, each inhibits [this gene product]: AKT2, PGAM1, PLXNB1 [Wang]
- Signalling regulators without a cited paper, each activates [this gene product]: CASP3 [KEGG, Wang]; CASP6, MTG1, VAV1 [Cui2007, Wang]; DGKZ, EFNB1, EFNB2, EFNB3, EPHB2, FYN, GNG12, HGF, IL3, KALRN, LAT, PDGFB, PDGFRB, SRC, TXLNG, YES1 [Wang]
- Signalling regulators without a cited paper, each acts on [this gene product]: CDK10, CDK12, CDK13, CDK16, CDK17, CDK18, CDK20, CDK3, CDK4, CDK6, CDK7, CDK8, CDK9 [HPRD, PhosphoSite, phosphoELM]
- AR (Androgen receptor) regulates transcription of [this gene product] [HTRIdb; PMID 20610535]
- E2F4 (Transcription factor E2F4) regulates transcription of [this gene product] [HTRIdb; PMID 17531812]
- FOXP3 (Forkhead box protein P3) regulates transcription of [this gene product] [HTRIdb; PMID 20554955]
- HLX (H2.0-like homeobox protein) induces transcription of [this gene product] [TRRUST, DoRothEA confidence D; PMID 22897850]
- SMAD4 (SMAD family member 4) induces transcription of [this gene product] [ExTRI, NTNU.Curated; PMID 22130069]
- hsa-miR-7-5p targets the mRNA of [this gene product] [miR2Disease, miRTarBase, miRecords; PMID 18922890, 27430434]
- hsa-let-7a targets the mRNA of [this gene product] [miRTarBase; PMID 23339187]
- hsa-miR-221 targets the mRNA of [this gene product] [miRTarBase; PMID 23333386]
- hsa-miR-377-3p targets the mRNA of [this gene product] [miRTarBase; PMID 18716028]
- hsa-miR-497-3p targets the mRNA of [this gene product] [miRTarBase; PMID 35066776]
- hsa-miR-6788-5p targets the mRNA of [this gene product] [miRTarBase; PMID 36636079]
- Phosphorylation at Ser21 by [this gene product] [HPRD, KEA, PhosphoSite, RLIMS-P; PMID 10805734, 9032240, 14585966, 19707468]; PRKG1 [HPRD, KEA, PhosphoSite; PMID 10805734]
- Dephosphorylation at Ser57 by PPP2CA [SIGNOR; PMID 18586681]; PPM1E [SIGNOR; PMID 11864573]; PPM1A [SIGNOR; PMID 18586681]; PPP2CB [SIGNOR; PMID 18586681]; PPM1F [SIGNOR; PMID 11864573]
- Phosphorylation at Ser57 by PPP2CA [SIGNOR; PMID 18586681]; PPM1E [SIGNOR; PMID 11864573]; PPM1A [SIGNOR; PMID 18586681]; PPP2CB [SIGNOR; PMID 18586681]; PPM1F [SIGNOR; PMID 11864573]; [this gene product] [HPRD, KEA, SIGNOR; PMID 9032240]
- Phosphorylation at Thr84 by OXSR1 [HPRD, KEA, REACH, RLIMS-P, SIGNOR, Sparser; PMID 14707132, 18676754]; OSR1 [KEA; PMID 14707132]
- Phosphorylation at Thr109 by STK11 [PhosphoSite, RLIMS-P, SIGNOR; PMID 20400510]
- Phosphorylation at Ser133 by MAP3K11 [PhosphoSite, REACH, SIGNOR; PMID 30664689]
- Phosphorylation at Ser144 by [this gene product] [HPRD, KEA, PhosphoSite, Reactome; PMID 11278486, 19664994, 20068231, 9032240, 14500679]
- Phosphorylation at Ser149 by [this gene product] [HPRD, KEA, PhosphoSite; PMID 11278486, 9032240]
- Phosphorylation at Tyr153 by JAK2 [PhosphoSite, RLIMS-P, Sparser; PMID 17726028, 25466889, 25472536, 26944939, 27542844]; EPHA3 [REACH, SIGNOR, Sparser; PMID 26944939]; BMX [PhosphoSite]
- Phosphorylation at Ser165 by [this gene product] [HPRD, KEA; PMID 16204230]
- Phosphorylation at Ser174 by CDK11A [SIGNOR; PMID 19520772]; CCND3 [SIGNOR; PMID 19520772]; CDK11B [RLIMS-P, SIGNOR; PMID 19520772]; CDK19 [HPRD, PhosphoSite, SIGNOR; PMID 19520772]
- Dephosphorylation at Ser199 by PPP2CA [SIGNOR; PMID 18586681]; PPM1A [SIGNOR; PMID 18586681]; PPP2CB [SIGNOR; PMID 18586681]
- Phosphorylation at Ser199 by PPP2CA [SIGNOR; PMID 18586681]; PPM1A [SIGNOR; PMID 18586681]; PPP2CB [SIGNOR; PMID 18586681]; [this gene product] [HPRD, KEA, PhosphoSite, SIGNOR; PMID 9032240]; AKT1 [KEA; PMID 9032240]
- Phosphorylation at Tyr201 by JAK2 [KEA, PhosphoSite, RLIMS-P; PMID 17726028, 27542844]
- Phosphorylation at Ser204 by [this gene product] [HPRD, KEA, PhosphoSite; PMID 19664994, 9032240]; MAP3K11 [PhosphoSite, REACH, SIGNOR, Sparser; PMID 30664689]; AKT1 [KEA; PMID 9032240]
- Phosphorylation at Thr212 by CDK5 [HPRD, KEA, PhosphoSite, REACH, SIGNOR, Sparser, phosphoELM; PMID 11604394, 19413330, 19664994, 19664995, 20058876, 12176333, 15542607, 17114649, 12950086, 19036346, 19298660, 21825040, 23537649]; MAPK1 [BEL-Large-Corpus, HPRD, KEA, PhosphoNetworks, PhosphoSite, REACH, RLIMS-P, SIGNOR, Sparser, phosphoELM; PMID 11604394, 15542607, 16964243, 15212693, 19413330, 19604315, 19664994, 19664995, 20058876]; CDK1 [HPRD, KEA, PhosphoSite, REACH, phosphoELM; PMID 11604394, 12176333, 17114649, 17570479, 19165420, 19298660]; CDK11B [HPRD, PhosphoSite, phosphoELM]; CDK19 [HPRD, PhosphoSite, phosphoELM]; CDK2 [HPRD, PhosphoSite, phosphoELM]; CDK3 [HPRD, PhosphoSite, phosphoELM]; CDK10 [HPRD, PhosphoSite, phosphoELM]; CDK4 [HPRD, PhosphoSite, phosphoELM]; CDK6 [HPRD, PhosphoSite, phosphoELM]; CDK7 [HPRD, PhosphoSite, phosphoELM]; CDK8 [HPRD, PhosphoSite, phosphoELM]; CDK9 [HPRD, PhosphoSite, phosphoELM]; CDK13 [HPRD, PhosphoSite, phosphoELM]; CDK12 [HPRD, PhosphoSite, phosphoELM]; CDK16 [HPRD, PhosphoSite, phosphoELM]; CDK17 [HPRD, PhosphoSite, phosphoELM]; CDK18 [HPRD, PhosphoSite, phosphoELM]; CDK20 [HPRD, PhosphoSite, phosphoELM]
- Phosphorylation at Ser223 by CSNK2A1 [PhosphoSite]
- Phosphorylation at Tyr285 by JAK2 [PhosphoSite, REACH, RLIMS-P, Sparser; PMID 25466889, 25472536]
- Phosphorylation at Thr292 by MAPK3 [SIGNOR; PMID 14993270]
- Dephosphorylation at Thr423 by PPP2CA [SIGNOR; PMID 18586681]; PPM1E [SIGNOR; PMID 11864573]; PPM1A [SIGNOR; PMID 18586681]; PPP2CB [SIGNOR; PMID 18586681]; PPM1F [SIGNOR; PMID 11864573]
- Phosphorylation at Thr423 by [this gene product] [HPRD, KEA, PhosphoSite, REACH, RLIMS-P, Reactome, phosphoELM; PMID 10995762, 11134074, 15059930, 19707468, 20154261, 22082674, 22491145, 23613712, 23894351, 23936510, 25335797, 27126178]; PDPK1 [HPRD, KEA, PhosphoSite, REACH, RLIMS-P, SIGNOR, Sparser, dbPTM, phosphoELM; PMID 10995762, 11134074, 21209852, 21726627, 22153498, 23885116, 25335797, 26009991, 26238471, 10551809]; PDK1 [HPRD, KEA, PhosphoSite, phosphoELM; PMID 10995762, 11134074]; PPP2CA [SIGNOR; PMID 18586681]; PPM1E [SIGNOR; PMID 11864573]; PPM1A [SIGNOR; PMID 18586681]; PPP2CB [SIGNOR; PMID 18586681]; PPM1F [SIGNOR; PMID 11864573]
- Binding partners, no direction known: ABI1 [Adhesome, Wang; PMID 11956071]; ACTB [Adhesome, Wang; PMID 9298982]; DVL1 [SPIKE, Wang; PMID 12165471]; DYRK1B [SPIKE; PMID 20936779]; HSP90AA1 [SPIKE; PMID 20936779]; MYNN [SPIKE; PMID 20936779]; SHC1 [Adhesome, HPRD; PMID 15688026]; VASP [Adhesome, InnateDB; PMID 16490784]; YWHAZ [SPIKE; PMID 20936779]; ZBTB18 [SPIKE; PMID 20936779]; ZC3H7A [SPIKE; PMID 20936779]; ZNF418 [SPIKE; PMID 20936779]; ZNF823 [SPIKE; PMID 20936779]; ZNF83 [SPIKE; PMID 20936779]

Intercellular roles and location: intracellular, plasma membrane, receptor
SIGNOR pathways: EGFR Signaling; Macropinocytosis ; T cell activation
NetPath pathways: Alpha6 Beta4 Integrin; Epidermal growth factor receptor (EGFR); Gastrin; Interleukin-3 (IL-3); Kit Receptor; Prolactin; T Cell Receptor (TCR); Tumor necrosis factor (TNF) alpha
SignaLink pathways: Receptor tyrosine kinase; T-cell receptor

Target: PAK1
Identifier: Q13153
Protein name: Serine/threonine-protein kinase PAK 1